Actin, alpha skeletal muscle (ACTA1, UniProt P68133)

Organism: Homo sapiens

Function:
Actins are highly conserved proteins that are involved in various types of cell motility and are ubiquitously expressed in all eukaryotic cells.

Regulation:
Dystrophin activates (+) Actin, alpha skeletal muscle
Src substrate cortactin activates (+) Actin, alpha skeletal muscle
Dystroglycan activates (+) Actin, alpha skeletal muscle